ACADVL deficiency
KEGG variant 37v1, Homo sapiens
Type: Loss of function
Gene: ACADVL  very long-chain specific acyl-CoA dehydrogenase, mitochondrial isoform 1 precursor

Variations:
  mutations; OmimVar: 609575

Networks:
  beta-Oxidation in mitochondria (nt06020)

Diseases:
  VLCAD deficiency (H00392)

References:
  Andresen BS et al. Clear correlation of genotype with disease phenotype in very-long-chain acyl-CoA dehydrogenase deficiency. Am J Hum Genet 64:479-94 (1999) PMID:9973285
